Organism: Homo sapiens
Source: CellChatDB complex, pathway

Members (10):
- BDNF, KLK3, NGF, NGFR, NTF3, NTF4, NTRK1, NTRK2, NTRK3, SORT1

Category: NT